Reaction: Demethoxycurcumin <=> Curcumin
KEGG reaction R08812

[Equation]
Demethoxycurcumin <=> Curcumin

[Compounds]
- Curcumin (C10443, C21H20O6)
- Demethoxycurcumin (C17742, C20H18O5)

[Substrate-product pairs]
- Curcumin / Demethoxycurcumin (RC01199)

[Pathways]
- Stilbenoid, diarylheptanoid and gingerol biosynthesis (map00945)
- Biosynthesis of secondary metabolites (map01110)

[Comment]
- 2 steps reaction
- hydroxylase and O-methyltransferase (OMT)
- incomplete reaction
